IRX2-DT (Homo sapiens): relations recorded in Comparative Toxicogenomics Database
Gene-to-gene relations here were derived automatically, often by joining two papers through a shared chemical. They need not mean that one gene acts on the other.

IRX2-DT has its expression controlled by TGFB1 [PMID 30165855].
IRX2-DT is affected by 17beta-estradiol [PMID 30165855, 31614463]; benzo[a]pyrene [PMID 27901495]; bisphenol A [PMID 33476716]; cisplatin [PMID 27392435]; ethylparaben [PMID 37690743]; triclosan [PMID 30510588]; valproic acid [PMID 29154799].